MNXR201576: reaction in the MetaNetX namespace

Reaction: 3,3',5-triiodo-L-thyronine [side 1] + L-phenylalanine [side 2] = 3,3',5-triiodo-L-thyronine [side 2] + L-phenylalanine [side 1]
Mass and charge balanced. Transport between compartments.
Compounds:
- 3,3',5-triiodo-L-thyronine (MNXM1013; chebi:533015), C15H12I3NO4, charge 0, SMILES [NH3+][C@@H](CC1=CC(I)=C(OC2=CC=C(O)C(I)=C2)C(I)=C1)C(=O)[O-]
- L-phenylalanine (MNXM741664; chebi:58095), C9H11NO2, charge 0, SMILES [NH3+][C@@H](CC1=CC=CC=C1)C(=O)[O-]

The same reaction in each source database:
- Rhea 71415: 3,3',5-triiodo-L-thyronine(out) + L-phenylalanine(in) = 3,3',5-triiodo-L-thyronine(in) + L-phenylalanine(out)
